MNXR166934: reaction in the MetaNetX namespace

Reaction: urea + glyoxylate + NH4(+) = (S)-2-ureidoglycine + H2O
Mass and charge balanced.

The same reaction in each source database:
- Rhea 33871: (S)-2-ureidoglycine + H2O = urea + glyoxylate + NH4(+)
